A molecular map in Homo sapiens.

Reactions and influences:
1. semaphorins (SEMA3A) activates PLXNA1 [neuron] (PMID 15864268, 24832597)
2. PLXNA1 [neuron] activates RHOA {active} [neuron] (PMID 15864268, 24832597)
3. RHOA {active} [neuron] activates ROCK2 [neuron] (PMID 15864268)
4. ERM (RDX:MSN:EZR) [neuron] => ERM (EZR {phosphorylated}:RDX {phosphorylated}:MSN {phosphorylated}) {active} [neuron] (catalysed by LRRK2 {mutated G2019S} [neuron], LRRK2 [neuron], ROCK2 [neuron], RHO Kinase [neuron]; PMID 25683353, 19890007, 17075902, 21057624, 17447891)
5. ROCK2 [neuron] may activate Calpain-1 (CAPNS1:CAPN1) [neuron] (PMID 24832597)
6. LIMK1 {active} [neuron] => LIMK1 {phosphorylated, active} [neuron] (catalysed by PAK6 {phosphorylated at T560, active} [neuron], ROCK2 [neuron]; PMID 25374504, 15864268, 26375402, 24832597)
7. LIMK2 {active} [neuron] => LIMK2 {phosphorylated, active} [neuron] (catalysed by ROCK2 [neuron]; PMID 25374504, 15864268)
8. filamentous actin {ADP} [neuron] + ERM (EZR {phosphorylated}:RDX {phosphorylated}:MSN {phosphorylated}) {active} [neuron] => actin rich filopodia (ERM (EZR {phosphorylated}:MSN {phosphorylated}:RDX {phosphorylated}) {active}:filamentous actin {ADP}) [neuron] (PMID 19890007, 21057624)
9. actin rich filopodia (ERM (EZR {phosphorylated}:MSN {phosphorylated}:RDX {phosphorylated}) {active}:filamentous actin {ADP}) [neuron] inhibits neurite outgrowth [neuron] (PMID 24655756, 19890007, 21057624)
10. CDK5R1:CDK5 [neuron] => CDK5:p25 (CDK5 {active}:CDK5R1 {p25}) [neuron] (catalysed by Calpain-1 (CAPNS1:CAPN1) [neuron]; requires MPP+ [neuron]; PMID 21473899, 21600237, 17610816, 17680003)
11. Calpain-1 (CAPNS1:CAPN1) [neuron] => Calpain-1 (CAPNS1:CAPN1) [neuron] (catalysed by Ca2+ [neuron]; PMID 21473899, 18818692)
12. CDK5:p25 (CDK5 {active}:CDK5R1 {p25}) [neuron] => CDK5:p25 (CDK5R1 {p25}:CDK5 {active}) [neuron] (PMID 21600237, 17610816, 17680003)
13. MEF2D {active} [neuron] => MEF2D {phosphorylated} [neuron] (catalysed by CDK5:p25 (CDK5R1 {p25}:CDK5 {active}) [neuron]; PMID 16407541, 22661957)
14. SNCA [neuron] => SNCA {phosphorylated at S129} [neuron] (catalysed by CDK5:p25 (CDK5R1 {p25}:CDK5 {active}) [neuron]; PMID 21473899)
15. PRKN [neuron] => PRKN {phosphorylated} [neuron] (catalysed by CDK5:p25 (CDK5R1 {p25}:CDK5 {active}) [neuron]; PMID 21473899, 17327227)
16. CDK5:p25 (CDK5R1 {p25}:CDK5 {active}) [neuron] => CDK5 [neuron] + CDK5R1 {p25} [neuron] (catalysed by GSTP1 {active} [neuron]; PMID 21668448)
17. PRDX2 {active} [neuron] => PRDX2 {phosphorylated at T89} [neuron] (catalysed by CDK5:p25 (CDK5R1 {p25}:CDK5 {active}) [neuron]; PMID 17610816, 17680003)
18. MEF2D {phosphorylated} [neuron] => (degraded) (PMID 16407541, 22661957)
19. CDK5 [neuron] + GSTP1 {active} [neuron] => GSTP1 {active}:CDK5 [neuron] (PMID 21668448)
20. cofilin (CFL1:CFL2) {active}:globular actin {ADP} [neuron] => cofilin (CFL2 {phosphorylated at S3}:CFL1 {phosphorylated at S3}) [neuron] (catalysed by LIMK1 {phosphorylated, active} [neuron], LIMK2 {phosphorylated, active} [neuron]; PMID 25374504, 23778968)
21. cofilin (CFL2 {phosphorylated at S3}:CFL1 {phosphorylated at S3}) [neuron] => cofilin (CFL2:CFL1) [neuron] (catalysed by slingshot protein phosphatase (SSH1:SSH3) [neuron]; PMID 23778968)
22. filamentous actin {ADP} [neuron] => cofilin (CFL1:CFL2) {active}:globular actin {ADP} [neuron] (catalysed by cofilin (CFL2:CFL1) [neuron], actin filament severing [neuron]; PMID 12700767, 23778968)
23. cofilin (CFL2:CFL1) [neuron] => cofilin (CFL2:CFL1) [neuron] (PMID 12700767, 23778968)
24. cofilin (CFL1:CFL2) {active}:globular actin {ADP} [neuron] => profilin (PFN1:PFN2):globular actin {ATP} [neuron] (catalysed by profilin (PFN1:PFN2) [neuron]; PMID 12700767, 23778968)
25. profilin (PFN1:PFN2):globular actin {ATP} [neuron] + ARP2/3 (ACTR3:ACTR2) {active} [neuron] => filamentous actin {ADP} [neuron] (catalysed by actin nucleation [neuron], actin polymerisation [neuron], LRRK2 [neuron]; PMID 12700767, 23778968, 20876399)
26. RTN4 activates RTN4R:UNGO1:NGFR (LINGO1:NGFR:RTN4R) [neuron] (PMID 15864268)
27. RHOA {phosphorylated at S188, GDP} [neuron] => RHOA {GTP, active} [neuron] (catalysed by RTN4R:UNGO1:NGFR (LINGO1:NGFR:RTN4R) [neuron]; PMID 25374504, 21699982, 15864268, 24832597)
28. RHOA {GTP, active} [neuron] activates spine retraction [neuron] (PMID 19497733)
29. RHOA {GTP, active} [neuron] inhibits axon growth [neuron] (PMID 25374504)
30. RHOA {GTP, active} [neuron] activates ROCK2 [neuron] (PMID 25374504, 21699982)
31. MAG activates RTN4R:UNGO1:NGFR (LINGO1:NGFR:RTN4R) [neuron] (PMID 15864268)
32. OMG activates RTN4R:UNGO1:NGFR (LINGO1:NGFR:RTN4R) [neuron] (PMID 15864268)
33. ephrins activates ephrin receptor [neuron] (PMID 15864268, 24832597)
34. ephrin receptor [neuron] activates RHOA {active} [neuron] (PMID 15864268, 24832597)
35. Ca2+ => Ca2+ [neuron] (transport; requires excitotoxicity; PMID 21473899)
36. CDK5R1:CDK5 [neuron] => CDK5R1 [neuron] + CDK5 [neuron] (catalysed by GSTP1 {active} [neuron]; PMID 21668448)
37. CTNND2 [neuron] => CTNND2 {phosphorylated} [neuron] (catalysed by CDK5R1:CDK5 [neuron]; PMID 17009320)
38. PIN1 [neuron] + CTNND2 {phosphorylated} [neuron] => PIN1:CTNND2 {phosphorylated} [neuron] (PMID 17009320)
39. LRRK2 {knock-out} [neuron] activates neurite outgrowth [neuron] (PMID 23646112, 19890007, 21057624)
40. 2xGSTP1 {active} [neuron] => (degraded) (requires ROS/RNS [neuron]; PMID 22540427, 21351850, 18990698)
41. GSTP1 {active} [neuron] => 2xGSTP1 {active} [neuron] (requires ROS/RNS [neuron]; PMID 22540427, 20481548, 23665395)
42. PI3K cascade [neuron] activates mTORC2 {active} [neuron] (PMID 24165680)
43. mTORC2 {active} [neuron] activates RHOA {GTP, active} [neuron] (PMID 24165680, 23528935, 23455608)
44. LRRK2 [neuron] inhibits PKA {active} [neuron] (PMID 24464040, 26646749)
45. PKA {active} [neuron] activates dendritic spine development [neuron] (PMID 24464040)
46. RHOA {phosphorylated at S188, GDP} [neuron] => RHOA {phosphorylated at S188, GDP} [neuron] (catalysed by PKA {active} [neuron]; PMID 21699982)
47. actin polymerisation [neuron] activates neurite outgrowth [neuron] (PMID 12700767, 20876399)
48. ERM (RDX:MSN:EZR) [neuron] activates actin filament organization [neuron] (PMID 21057624)
49. CDC42 [neuron] activates spine growth [neuron] (PMID 19497733)
50. CDC42 [neuron] activates Wiskott-Aldrich syndrome proteins (WASL:WASF3:WASF1:WAS) [neuron] (PMID 17302440, 12700767)
51. PAK6 [neuron] => PAK6 {phosphorylated at T560, active} [neuron] (catalysed by RAC1 [neuron], CDC42 [neuron], LRRK2 [neuron]; PMID 21454543, 26375402)
52. ARP2/3 (ACTR3:ACTR2) {active} [neuron] => ARP2/3 (ACTR3:ACTR2) {active} [neuron] (catalysed by Wiskott-Aldrich syndrome proteins (WASL:WASF3:WASF1:WAS) [neuron]; PMID 12700767)
53. PAK6 {phosphorylated at T560, active} [neuron] activates neurite outgrowth [neuron] (PMID 26375402)
54. PLEC [neuron] => (degraded) (catalysed by Caspase-8 (CASP8 (p10):CASP8 (p18)) {active} [neuron]; PMID 10891503)
55. PLEC [neuron] + LRRK2 [neuron] => LRRK2:PLEC [neuron] (PMID 20876399)
56. LRRK2:PLEC [neuron] activates actin filament organization [neuron] (PMID 20876399)
57. RAC1 [neuron] activates spine growth [neuron] (PMID 19497733)
58. RAC1 [neuron] activates Wiskott-Aldrich syndrome proteins (WASL:WASF3:WASF1:WAS) [neuron] (PMID 17302440)
59. RAC1 [neuron] inhibits LRRK2 {mutated G2019S} [neuron] (PMID 21454543)
60. LRRK2 {mutated G2019S} [neuron] inhibits neurite outgrowth [neuron] (PMID 21168496, 24655756, 26546614, 23646112, 19890007, 21057624, 22407749, 25830304)
61. LRRK2 {mutated G2019S} [neuron] inhibits neurite outgrowth [neuron] (PMID 21168496, 24655756, 26546614, 23646112, 19890007, 21057624)
62. LRRK2 {mutated G2019S} [neuron] inhibits LRRK2 [neuron] (PMID 21454543)
63. LRRK2 {mutated G2019S} [neuron] activates LRRK2 [neuron] (PMID 26375402)
64. LRRK2 [neuron] activates RAC1 [neuron] (PMID 21454543)

Genes: PIN1, CTNND2, LINGO1, NGFR, RTN4R, CFL2, CFL1, SSH1, SSH3, CDK5R1, CDK5, ACTR3, ACTR2, PFN1, PFN2, RDX, MSN, EZR, WASL, WASF3, WASF1, WAS, LRRK2, PLEC, CASP8, GSTP1, SEMA3A, CAPNS1, CAPN1, PLXNA1, RHOA, SNCA, PRKN, MEF2D, PRDX2, OMG, MAG, RTN4, ROCK2, LIMK2, LIMK1, CDC42, RAC1, PAK6, RHO

Small molecules and drugs: MPP+, ROS/RNS, Ca2+

Outcomes and processes: dendritic spine development, excitotoxicity, PI3K cascade, spine retraction, axon growth, neurite outgrowth, actin filament severing, actin nucleation, actin filament organization, spine growth, actin polymerisation

Map: Axonal remodeling and CDK5 signaling
Parkinson's Disease Map.